tegaserod
Homo sapiens, Comparative Toxicogenomics Database, MeSH C105050

Tegaserod results in decreased activity of protein:
- CYP1A2, CYP2D6 (PMID 11560869)

Interactions in context:
- CYP2D6 protein results in increased metabolism of tegaserod (PMID 11560869)
- Quinidine inhibits the reaction [CYP2D6 protein results in increased metabolism of tegaserod] (PMID 11560869)
- tegaserod binds to and results in decreased activity of ESR1 protein (PMID 25752796)
- tegaserod binds to and results in increased activity of HTR4 protein (PMID 15238200, 15961989)
- tegaserod binds to and results in decreased activity of PGR protein (PMID 25752796)
- tegaserod binds to and results in decreased activity of THRA protein (PMID 25752796)

Effects on cell and tissue processes:
- [[Polystyrenes results in increased abundance of Microplastics] which affects metabolic process] which results in increased abundance of tegaserod, in Liver, Epithelial Cells, Cell Line, Transformed (PMID 38065500)
